Organism: Homo sapiens
Source: iPTMnet

Substrates (phosphorylation sites) (1):
- E2F1 (E2F transcription factor 1): S403 (HPRD); T433 (HPRD); PMID 10428966

Enzyme: GTF2H1 (general transcription factor IIH subunit 1)
